Reaction: H+ + NADPH + 9,10-Phenanthroquinone <-> NADP+ + Phenanthrene-9,10-diol (SABIO-RK)

Arabidopsis thaliana: With NAD(+) or NADP(+) as acceptor (EC 1.1.1), AKR4C8 (O80944). Source: Characterization of two novel aldo-keto reductases from Arabidopsis: expression patterns, broad substrate specificity, and an open active-site structure suggest a role in toxicant metabolism following stress (PMID 19616008).
  9,10-Phenanthroquinone + H+ + NADPH => Phenanthrene-9,10-diol + NADP+; rate law Michaelis-Menten; recombinant; pH 7, 25 °C; Km(9,10-Phenanthroquinone) 4.4e-06 ± 2e-06 M, kcat 6.35 ± 1.333 s^-1, kcat/Km(9,10-Phenanthroquinone) 1.442e+06 M^-1 s^-1, concentration(NADPH) 0.00015 M
Arabidopsis thaliana: With NAD(+) or NADP(+) as acceptor (EC 1.1.1), AKR4C9 (Q0PGJ6). Source: Characterization of two novel aldo-keto reductases from Arabidopsis: expression patterns, broad substrate specificity, and an open active-site structure suggest a role in toxicant metabolism following stress (PMID 19616008).
  NADPH + H+ + 9,10-Phenanthroquinone => Phenanthrene-9,10-diol + NADP+; rate law Michaelis-Menten; recombinant; pH 7, 25 °C; kcat/Km(9,10-Phenanthroquinone) 2.269e+06 M^-1 s^-1, concentration(NADPH) 0.00015 M, Km(9,10-Phenanthroquinone) 4.4e-06 ± 1.3e-06 M, kcat 9.967 ± 1.483 s^-1
Bos taurus: prostaglandin-F synthase (EC 1.1.1.188), AKR1C3 (P05980). Source: A lung type prostaglandin F synthase is expressed in bovine liver: cDNA sequence and expression in E. coli (PMID 1339268).
  9,10-Phenanthroquinone + H+ + NADPH => NADP+ + Phenanthrene-9,10-diol; tissue lung; recombinant; pH 6.5, 37 °C; Km(9,10-Phenanthroquinone) 1.3e-07 M, concentration(9,10-Phenanthroquinone) 0 to 1e-05 M, concentration(NADPH) 8e-05 M
Bos taurus: prostaglandin-F synthase (EC 1.1.1.188), AKR1C3 (P52897). Source: A lung type prostaglandin F synthase is expressed in bovine liver: cDNA sequence and expression in E. coli (PMID 1339268).
  NADPH + 9,10-Phenanthroquinone + H+ => NADP+ + Phenanthrene-9,10-diol; tissue liver; recombinant; pH 6.5, 37 °C; Km(9,10-Phenanthroquinone) 1e-06 M, concentration(9,10-Phenanthroquinone) 0 to 1e-05 M, concentration(NADPH) 8e-05 M
Bos taurus: prostaglandin-F synthase (EC 1.1.1.188), AKR1C3 (P52897). Source: Purification and characterization of prostaglandin F synthase from bovine liver (PMID 1605628).
  NADPH + 9,10-Phenanthroquinone + H+ => NADP+ + Phenanthrene-9,10-diol; tissue liver; rate law Michaelis-Menten; pH 6.5, 37 °C; Km(9,10-Phenanthroquinone) 2e-06 M, concentration(NADPH) 0.0005 M, Vmax 5.65e-06 mol s^-1 g^-1, concentration(9,10-Phenanthroquinone) 0 to 1e-05 M
  9,10-Phenanthroquinone + H+ + NADPH => Phenanthrene-9,10-diol + NADP+; tissue liver; rate law Michaelis-Menten; pH 6.5, 37 °C; concentration(9,10-Phenanthroquinone) 1e-05 M, Vmax 8.267e-06 mol s^-1 g^-1, Km(NADPH) 2.9e-06 M
  NADPH + 9,10-Phenanthroquinone + H+ => Phenanthrene-9,10-diol + NADP+; tissue liver; inhibited by Mercuric chloride; IC50(Mercury(II) chloride) 3e-06 M
  NADPH + H+ + 9,10-Phenanthroquinone => NADP+ + Phenanthrene-9,10-diol; tissue liver; inhibited by Silver nitrate; IC50(Silver nitrate) 1e-06 M
  H+ + NADPH + 9,10-Phenanthroquinone => NADP+ + Phenanthrene-9,10-diol; tissue liver; inhibited by Cadmium sulfate; IC50(Cadmium sulfate) 7e-06 M
  NADPH + H+ + 9,10-Phenanthroquinone => NADP+ + Phenanthrene-9,10-diol; tissue liver; inhibited by Copper sulfate; IC50(Copper sulfate) 5e-05 M
  H+ + 9,10-Phenanthroquinone + NADPH => Phenanthrene-9,10-diol + NADP+; tissue liver; inhibited by Zinc sulfate; IC50(Zinc sulfate) 4e-05 M
  H+ + NADPH + 9,10-Phenanthroquinone => NADP+ + Phenanthrene-9,10-diol; tissue liver; inhibited by Quercetin; IC50(Quercetin) 3e-06 M
  H+ + NADPH + 9,10-Phenanthroquinone => NADP+ + Phenanthrene-9,10-diol; tissue liver; inhibited by Ethacrynic acid; IC50(Ethacrynic acid) 2e-06 M
  H+ + NADPH + 9,10-Phenanthroquinone => Phenanthrene-9,10-diol + NADP+; tissue liver; inhibited by Fenbufen; IC50(Fenbufen) 2e-06 M
  NADPH + 9,10-Phenanthroquinone + H+ => NADP+ + Phenanthrene-9,10-diol; tissue liver; inhibited by Mefenamic acid; IC50(Mefenamic acid) 3e-06 M
  9,10-Phenanthroquinone + H+ + NADPH => Phenanthrene-9,10-diol + NADP+; tissue liver; inhibited by Indomethacin; IC50(Indomethacin) 1.6e-05 M
  9,10-Phenanthroquinone + H+ + NADPH => NADP+ + Phenanthrene-9,10-diol; tissue liver; inhibited by Disulfiram; IC50(Disulfiram) 6e-07 M
  NADPH + H+ + 9,10-Phenanthroquinone => NADP+ + Phenanthrene-9,10-diol; tissue liver; inhibited by Rutin; IC50(Rutin) 5.2e-05 M
  H+ + 9,10-Phenanthroquinone + NADPH => NADP+ + Phenanthrene-9,10-diol; tissue liver; inhibited by Clemastine; IC50(Clemastine) 0.00024 M
  NADPH + H+ + 9,10-Phenanthroquinone => NADP+ + Phenanthrene-9,10-diol; tissue liver; inhibited by Benzoic anhydride; IC50(Benzoic anhydride) 4e-05 M
  H+ + NADPH + 9,10-Phenanthroquinone => NADP+ + Phenanthrene-9,10-diol; tissue liver; inhibited by Aspirin; IC50(Acetylsalicylic acid) 6e-05 M
  9,10-Phenanthroquinone + NADPH + H+ => NADP+ + Phenanthrene-9,10-diol; tissue liver; inhibited by Valproic acid; IC50(Valproic acid) 0.0001 M
  H+ + NADPH + 9,10-Phenanthroquinone => Phenanthrene-9,10-diol + NADP+; tissue liver; inhibited by (+)-Catechin; IC50((+)-Catechin) 0.0001 M
  H+ + 9,10-Phenanthroquinone + NADPH => NADP+ + Phenanthrene-9,10-diol; tissue liver; inhibited by Quercitrin; IC50(Quercitrin) 1.6e-05 M
  NADPH + H+ + 9,10-Phenanthroquinone => Phenanthrene-9,10-diol + NADP+; tissue liver; inhibited by Cromolyn; IC50(Cromolyn) 1e-05 M
  9,10-Phenanthroquinone + NADPH + H+ => Phenanthrene-9,10-diol + NADP+; tissue liver; inhibited by Flurbiprofen; IC50(Flurbiprofen) 0.0025 M
  H+ + NADPH + 9,10-Phenanthroquinone => NADP+ + Phenanthrene-9,10-diol; tissue liver; inhibited by Ketoprofen; IC50(Ketoprofen) 0.0005 M
  9,10-Phenanthroquinone + NADPH + H+ => NADP+ + Phenanthrene-9,10-diol; tissue liver; inhibited by Cibacron blue 3GA; IC50(Cibacron blue 3GA) 3e-06 M
  H+ + NADPH + 9,10-Phenanthroquinone => Phenanthrene-9,10-diol + NADP+; tissue liver; inhibited by Furosemide; IC50(Furosemide) 4e-06 M
Bos taurus: prostaglandin-F synthase (EC 1.1.1.188), AKR1C3 (P52897). Source: Enzymatic formation of prostaglandin F2 alpha from prostaglandin H2 and D2. Purification and properties of prostaglandin F synthetase from bovine lung (PMID 3858278).
  9,10-Phenanthroquinone + NADPH => NADP+ + Phenanthrene-9,10-diol; tissue lung; pH 6.5, 37 °C; concentration(NADP+) 8e-05 M, concentration(9,10-Phenanthroquinone) 0 to 1e-05 M, Km(9,10-Phenanthroquinone) 7e-07 M
  NADPH + 9,10-Phenanthroquinone => Phenanthrene-9,10-diol + NADP+; tissue lung; inhibited by Prostaglandin D2; rate law Competitive inhibition; pH 6.5, 37 °C; concentration(NADP+) 8e-05 M, Ki(Prostaglandin D2) 9.5e-05 M, concentration(9,10-Phenanthroquinone) 1e-05 M, concentration(Prostaglandin D2) 0 to 0.0005 M
Bos taurus: prostaglandin-F synthase (EC 1.1.1.188), AKR1C3 (P52897). Source: cDNA cloning, expression, and mutagenesis study of liver-type Prostaglandin F Synthase (PMID 9867836).
  9,10-Phenanthroquinone + NADPH => NADP+ + Phenanthrene-9,10-diol; tissue liver; recombinant; pH 6.5, 37 °C; Km(9,10-Phenanthroquinone) 1.1e-06 M, kcat 0.1138 s^-1, concentration(NADPH) 8e-05 M, kcat/Km(9,10-Phenanthroquinone) 1.035e+05 M^-1 s^-1, concentration(9,10-Phenanthroquinone) 0.006 to 0.2 mg/ml, specific enz. activity 3.1e-06 katal g^-1
  9,10-Phenanthroquinone + NADPH => Phenanthrene-9,10-diol + NADP+; tissue liver; kcat/Km(9,10-Phenanthrenedione) 5.15e+04 M^-1 s^-1, Km(9,10-Phenanthrenedione) 1.07e-06 M, kcat 0.05517 s^-1, concentration(9,10-Phenanthrenedione) 0.006 to 0.2 mg/ml, concentration(NADPH) 8e-05 M
  9,10-Phenanthroquinone + NADPH => Phenanthrene-9,10-diol + NADP+; tissue liver; kcat 0.04233 s^-1, Km(9,10-Phenanthrenedione) 8e-07 M, concentration(NADPH) 8e-05 M, kcat/Km(9,10-Phenanthrenedione) 5.3e+04 M^-1 s^-1, concentration(9,10-Phenanthrenedione) 0.006 to 0.2 mg/ml
  9,10-Phenanthroquinone + NADPH => NADP+ + Phenanthrene-9,10-diol; tissue liver; concentration(NADPH) 8e-05 M, Km(9,10-Phenanthrenedione) 5.1e-07 M, concentration(9,10-Phenanthrenedione) 0.006 to 0.2 mg/ml, kcat 0.063 s^-1, kcat/Km(9,10-Phenanthrenedione) 1.235e+05 M^-1 s^-1
  9,10-Phenanthroquinone + NADPH => Phenanthrene-9,10-diol + NADP+; tissue liver; concentration(9,10-Phenanthrenedione) 0.006 to 0.2 mg/ml, kcat 0.18 s^-1, concentration(NADPH) 8e-05 M, Km(9,10-Phenanthrenedione) 1.2e-07 M, kcat/Km(9,10-Phenanthrenedione) 1.5e+06 M^-1 s^-1
  9,10-Phenanthroquinone + NADPH => Phenanthrene-9,10-diol + NADP+; tissue liver; concentration(NADPH) 8e-05 M, kcat 0.161 s^-1, Km(9,10-Phenanthrenedione) 3.6e-07 M, concentration(9,10-Phenanthrenedione) 0.006 to 0.2 mg/ml, kcat/Km(9,10-Phenanthrenedione) 4.472e+05 M^-1 s^-1
  NADPH + 9,10-Phenanthroquinone => Phenanthrene-9,10-diol + NADP+; tissue liver; Km(9,10-Phenanthrenedione) 4.6e-07 M, kcat 0.1237 s^-1, concentration(9,10-Phenanthrenedione) 0.006 to 0.2 mg/ml, kcat/Km(9,10-Phenanthrenedione) 2.688e+05 M^-1 s^-1, concentration(NADPH) 8e-05 M
  NADPH + 9,10-Phenanthroquinone => Phenanthrene-9,10-diol + NADP+; tissue liver; concentration(9,10-Phenanthrenedione) 0.006 to 0.2 mg/ml, concentration(NADPH) 8e-05 M, kcat 0.05517 s^-1, Km(9,10-Phenanthrenedione) 6.7e-07 M, kcat/Km(9,10-Phenanthrenedione) 8.233e+04 M^-1 s^-1
Homo sapiens: With NAD(+) or NADP(+) as acceptor (EC 1.1.1).
  9,10-Phenanthroquinone + H+ + NADPH => NADP+ + Phenanthrene-9,10-diol; recombinant; pH 7; kcat/Km(9,10-Phenanthroquinone) 7.8e+04 M^-1 s^-1, Km(9,10-Phenanthroquinone) 3.2e-05 M, kcat 2.5 s^-1, concentration(NADPH) 5e-05 M
Homo sapiens: With NAD(+) or NADP(+) as acceptor (EC 1.1.1), CBR4 (Q8N4T8). Source: Human carbonyl reductase 4 is a mitochondrial NADPH-dependent quinone reductase (PMID 19000905).
  H+ + NADPH + 9,10-Phenanthroquinone => NADP+ + Phenanthrene-9,10-diol; tissue liver; recombinant; pH 7.4, 25 °C; kcat 0.305 s^-1, kcat/Km(9,10-Phenanthroquinone) 1.833e+05 M^-1 s^-1, Km(9,10-Phenanthroquinone) 1.6e-06 M
  9,10-Phenanthroquinone + NADPH + H+ => Phenanthrene-9,10-diol + NADP+; tissue liver
  H+ + NADPH + 9,10-Phenanthroquinone => Phenanthrene-9,10-diol + NADP+; tissue liver
Homo sapiens: With NAD(+) or NADP(+) as acceptor (EC 1.1.1), HSD17B8 (Q92506), CBR4 (Q8N4T8), CBR4 (Q8N4T8). Source: 17beta-hydroxysteroid dehydrogenase type 8 and carbonyl reductase type 4 assemble as a ketoacyl reductase of human mitochondrial FAS (PMID 19571038).
  NADPH + 9,10-Phenanthroquinone => Phenanthrene-9,10-diol + NADP+; recombinant; pH 7.5, 22 °C; concentration(unknown compound) 0.00012 mg/ml, Km(9,10-Phenanthroquinone) 5.7e-06 ± 1.9e-06 M, kcat 1.5 ± 0.2 s^-1, kcat/Km(9,10-Phenanthroquinone) 2.6e+05 M^-1 s^-1, concentration(NADPH) 0.0001 M
Homo sapiens: carbonyl reductase (NADPH) (EC 1.1.1.184). Source: Analysis of the substrate-binding site of human carbonyl reductases CBR1 and CBR3 by site-directed mutagenesis (PMID 19061875).
  9,10-Phenanthroquinone + H+ + NADPH => Phenanthrene-9,10-diol + NADP+
  9,10-Phenanthroquinone + NADPH + H+ => NADP+ + Phenanthrene-9,10-diol
  NADPH + 9,10-Phenanthroquinone + H+ => Phenanthrene-9,10-diol + NADP+
  NADPH + H+ + 9,10-Phenanthroquinone => Phenanthrene-9,10-diol + NADP+
  NADPH + H+ + 9,10-Phenanthroquinone => NADP+ + Phenanthrene-9,10-diol
  NADPH + 9,10-Phenanthroquinone + H+ => NADP+ + Phenanthrene-9,10-diol
  9,10-Phenanthroquinone + H+ + NADPH => NADP+ + Phenanthrene-9,10-diol
  values for mutant P230W 236–244, pH 7.4, 25.0 °C: Km(9,10-Phenanthroquinone) 5.64e-05 M, kcat/Km(9,10-Phenanthroquinone) 9.5e+04 M^-1 s^-1
  values for mutant S97V D98A P230W 236–244, pH 7.4, 25.0 °C: Km(9,10-Phenanthroquinone) 9.2e-06 M, kcat/Km(9,10-Phenanthroquinone) 4.183e+05 M^-1 s^-1
  values for mutant Q142M C143S P230W 236–244, pH 7.4, 25.0 °C: Km(9,10-Phenanthroquinone) 3.93e-05 M, kcat/Km(9,10-Phenanthroquinone) 3.667e+05 M^-1 s^-1
  values for mutant P230W H270S236–244, pH 7.4, 25.0 °C: Km(9,10-Phenanthroquinone) 8.9e-06 M, kcat/Km(9,10-Phenanthroquinone) 4e+05 M^-1 s^-1
  values for mutant Q142M C143S P230W H270S 236–244, pH 7.4, 25.0 °C: Km(9,10-Phenanthroquinone) 4.3e-06 M, kcat/Km(9,10-Phenanthroquinone) 1.798e+06 M^-1 s^-1
  values for wildtype, pH 7.4, 25.0 °C: Km(9,10-Phenanthroquinone) 3.54e-05 M, kcat/Km(9,10-Phenanthroquinone) 2000 M^-1 s^-1, kcat/Km(9,10-Phenanthroquinone) 1.483e+05 M^-1 s^-1
  values for mutant V244M, pH 7.4, 25.0 °C: kcat/Km(9,10-Phenanthroquinone) 2333 M^-1 s^-1
  values for mutant 236–244, pH 7.4, 25.0 °C: kcat/Km(9,10-Phenanthroquinone) 9000 M^-1 s^-1
  values for mutant 236-244 and 262–277, pH 7.4, 25.0 °C: kcat/Km(9,10-Phenanthroquinone) 1167 M^-1 s^-1
  values for mutant P230W, pH 7.4, 25.0 °C: kcat/Km(9,10-Phenanthroquinone) 1167 M^-1 s^-1
Homo sapiens: carbonyl reductase (NADPH) (EC 1.1.1.184), CBR3 (O75828). Source: Analysis of the substrate-binding site of human carbonyl reductases CBR1 and CBR3 by site-directed mutagenesis (PMID 19061875).
  9,10-Phenanthroquinone + H+ + NADPH => Phenanthrene-9,10-diol + NADP+
  values for mutant P230W 236–244, pH 7.4, 25.0 °C: Km(9,10-Phenanthroquinone) 5.64e-05 M, kcat/Km(9,10-Phenanthroquinone) 9.5e+04 M^-1 s^-1
  values for mutant S97V D98A P230W 236–244, pH 7.4, 25.0 °C: Km(9,10-Phenanthroquinone) 9.2e-06 M, kcat/Km(9,10-Phenanthroquinone) 4.183e+05 M^-1 s^-1
  values for mutant Q142M C143S P230W 236–244, pH 7.4, 25.0 °C: Km(9,10-Phenanthroquinone) 3.93e-05 M, kcat/Km(9,10-Phenanthroquinone) 3.667e+05 M^-1 s^-1
  values for mutant P230W H270S236–244, pH 7.4, 25.0 °C: Km(9,10-Phenanthroquinone) 8.9e-06 M, kcat/Km(9,10-Phenanthroquinone) 4e+05 M^-1 s^-1
  values for mutant Q142M C143S P230W H270S 236–244, pH 7.4, 25.0 °C: Km(9,10-Phenanthroquinone) 4.3e-06 M, kcat/Km(9,10-Phenanthroquinone) 1.798e+06 M^-1 s^-1
  values for wildtype, pH 7.4, 25.0 °C: Km(9,10-Phenanthroquinone) 3.54e-05 M, kcat/Km(9,10-Phenanthroquinone) 2000 M^-1 s^-1, kcat/Km(9,10-Phenanthroquinone) 1.483e+05 M^-1 s^-1
  values for mutant V244M, pH 7.4, 25.0 °C: kcat/Km(9,10-Phenanthroquinone) 2333 M^-1 s^-1
  values for mutant 236–244, pH 7.4, 25.0 °C: kcat/Km(9,10-Phenanthroquinone) 9000 M^-1 s^-1
  values for mutant 236-244 and 262–277, pH 7.4, 25.0 °C: kcat/Km(9,10-Phenanthroquinone) 1167 M^-1 s^-1
  values for mutant P230W, pH 7.4, 25.0 °C: kcat/Km(9,10-Phenanthroquinone) 1167 M^-1 s^-1
Homo sapiens: carbonyl reductase (NADPH) (EC 1.1.1.184), CBR1 (P16152). Source: Analysis of the substrate-binding site of human carbonyl reductases CBR1 and CBR3 by site-directed mutagenesis (PMID 19061875).
  H+ + NADPH + 9,10-Phenanthroquinone => Phenanthrene-9,10-diol + NADP+; recombinant; pH 7.4, 25 °C; concentration(NADPH) 0.0005 M, kcat/Km(9,10-Phenanthroquinone) 1.483e+05 ± 1e+04 M^-1 s^-1, concentration(9,10-Phenanthroquinone) 0 to 7.8e-05 M, Km(9,10-Phenanthroquinone) 3.54e-05 ± 5.3e-06 M
Homo sapiens: carbonyl reductase (NADPH) (EC 1.1.1.184), CBR1 (P16152). Source: Properties and tissue distribution of mouse monomeric carbonyl reductase (PMID 9743262).
  9,10-Phenanthroquinone + H+ + NADPH => Phenanthrene-9,10-diol + NADP+; tissue liver; rate law Michaelis-Menten; recombinant; pH 7, 25 °C; concentration(NADPH) 7.5e-05 M, Vmax 0.0003167 mol s^-1 g^-1, Km(9,10-Phenanthroquinone) 2e-06 M
Homo sapiens: prostaglandin-F synthase (EC 1.1.1.188).
  NADPH + 9,10-Phenanthroquinone + H+ => NADP+ + Phenanthrene-9,10-diol; rate law Uncompetitive inhibition; recombinant; pH 7, 37 °C; concentration(Indomethacin) 0 to 5e-06 M, concentration(NADPH) 0.00017 M, Ki(Indomethacin) 7e-07 M, concentration(9,10-Phenanthroquinone) 7e-07 to 2e-06 M, IC50(Indomethacin) 2.3e-06 M
Homo sapiens: prostaglandin-F synthase (EC 1.1.1.188), AKR1C3 (P42330). Source: An indomethacin analogue, N-(4-chlorobenzoyl)-melatonin, is a selective inhibitor of aldo-keto reductase 1C3 (type 2 3alpha-HSD, type 5 17beta-HSD, and prostaglandin F synthase), a potential target for the treatment of hormone dependent and hormone independent malignancies (PMID 17950253).
  H+ + 9,10-Phenanthroquinone + NADPH => NADP+ + Phenanthrene-9,10-diol; recombinant; pH 7, 37 °C; concentration(9,10-Phenanthroquinone) 2e-07 to 5e-06 M, kcat/Km(9,10-Phenanthroquinone) 9.167e+05 M^-1 s^-1, concentration(NADPH) 0.00017 M, Km(9,10-Phenanthroquinone) 1.5e-06 ± 7e-07 M, kcat 1.4 ± 0.3 s^-1
  NADPH + 9,10-Phenanthroquinone + H+ => Phenanthrene-9,10-diol + NADP+; inhibited by Sulindac
  NADPH + H+ + 9,10-Phenanthroquinone => NADP+ + Phenanthrene-9,10-diol; inhibited by Indomethacin methyl ester
  NADPH + H+ + 9,10-Phenanthroquinone => Phenanthrene-9,10-diol + NADP+; inhibited by Meclofenamate
  NADPH + 9,10-Phenanthroquinone + H+ => Phenanthrene-9,10-diol + NADP+; inhibited by Zomepirac
  H+ + NADPH + 9,10-Phenanthroquinone => Phenanthrene-9,10-diol + NADP+; inhibited by Ibuprofen
  H+ + 9,10-Phenanthroquinone + NADPH => NADP+ + Phenanthrene-9,10-diol; inhibited by Naproxen
  H+ + NADPH + 9,10-Phenanthroquinone => Phenanthrene-9,10-diol + NADP+; inhibited by Flurbiprofen
  H+ + 9,10-Phenanthroquinone + NADPH => Phenanthrene-9,10-diol + NADP+; inhibited by N-(4-Chlorobenzoyl)-melatonin; rate law Uncompetitive inhibition; recombinant; pH 7, 37 °C; IC50(N-(4-Chlorobenzoyl)-melatonin) 7.8e-06 M, concentration(9,10-Phenanthroquinone) 6e-07 to 2e-06 M, Ki(N-(4-Chlorobenzoyl)-melatonin) 3.4e-06 M, concentration(NADPH) 0.00017 M, concentration(N-(4-Chlorobenzoyl)-melatonin) 0 to 1e-05 M
Homo sapiens: prostaglandin-F synthase (EC 1.1.1.188), AKR1C2 (P52895). Source: An indomethacin analogue, N-(4-chlorobenzoyl)-melatonin, is a selective inhibitor of aldo-keto reductase 1C3 (type 2 3alpha-HSD, type 5 17beta-HSD, and prostaglandin F synthase), a potential target for the treatment of hormone dependent and hormone independent malignancies (PMID 17950253).
  NADPH + 9,10-Phenanthroquinone + H+ => Phenanthrene-9,10-diol + NADP+; recombinant; pH 7, 37 °C; kcat/Km(9,10-Phenanthroquinone) 1.667e+06 M^-1 s^-1, concentration(9,10-Phenanthroquinone) 2e-07 to 5e-06 M, concentration(NADPH) 0.00017 M, Km(9,10-Phenanthroquinone) 1.1e-06 ± 4e-07 M, kcat 1.833 ± 0.3 s^-1
  NADPH + H+ + 9,10-Phenanthroquinone => NADP+ + Phenanthrene-9,10-diol; inhibited by Indomethacin
  9,10-Phenanthroquinone + H+ + NADPH => Phenanthrene-9,10-diol + NADP+; inhibited by Sulindac
  H+ + 9,10-Phenanthroquinone + NADPH => Phenanthrene-9,10-diol + NADP+; inhibited by 1-(4-Aminobenzyl)-5-methoxy-2-methylindoleacetic acid
  H+ + 9,10-Phenanthroquinone + NADPH => Phenanthrene-9,10-diol + NADP+; inhibited by Meclofenamate
  NADPH + H+ + 9,10-Phenanthroquinone => NADP+ + Phenanthrene-9,10-diol; inhibited by Zomepirac
  H+ + 9,10-Phenanthroquinone + NADPH => NADP+ + Phenanthrene-9,10-diol; inhibited by Ibuprofen
  H+ + NADPH + 9,10-Phenanthroquinone => Phenanthrene-9,10-diol + NADP+; inhibited by Naproxen
  H+ + 9,10-Phenanthroquinone + NADPH => Phenanthrene-9,10-diol + NADP+; inhibited by Flurbiprofen
Homo sapiens: prostaglandin-F synthase (EC 1.1.1.188), AKR1C1 (Q04828). Source: An indomethacin analogue, N-(4-chlorobenzoyl)-melatonin, is a selective inhibitor of aldo-keto reductase 1C3 (type 2 3alpha-HSD, type 5 17beta-HSD, and prostaglandin F synthase), a potential target for the treatment of hormone dependent and hormone independent malignancies (PMID 17950253).
  H+ + NADPH + 9,10-Phenanthroquinone => Phenanthrene-9,10-diol + NADP+; recombinant; pH 7, 37 °C; concentration(NADPH) 0.00017 M, kcat/Km(9,10-Phenanthroquinone) 8e+05 M^-1 s^-1, concentration(9,10-Phenanthroquinone) 2e-07 to 5e-06 M, Km(9,10-Phenanthroquinone) 7.3e-07 ± 2e-07 M, kcat 0.5833 ± 0.1017 s^-1
  NADPH + 9,10-Phenanthroquinone + H+ => Phenanthrene-9,10-diol + NADP+; inhibited by Indomethacin
  H+ + 9,10-Phenanthroquinone + NADPH => Phenanthrene-9,10-diol + NADP+; inhibited by 1-(4-Aminobenzyl)-5-methoxy-2-methylindoleacetic acid
  H+ + NADPH + 9,10-Phenanthroquinone => NADP+ + Phenanthrene-9,10-diol; inhibited by Meclofenamate
  NADPH + 9,10-Phenanthroquinone + H+ => Phenanthrene-9,10-diol + NADP+; inhibited by Ibuprofen
  9,10-Phenanthroquinone + H+ + NADPH => NADP+ + Phenanthrene-9,10-diol; inhibited by Naproxen
  9,10-Phenanthroquinone + NADPH + H+ => Phenanthrene-9,10-diol + NADP+; inhibited by Flurbiprofen
Homo sapiens: alcohol dehydrogenase (NADP+) (EC 1.1.1.2).
  9,10-Phenanthroquinone + H+ + NADPH => NADP+ + Phenanthrene-9,10-diol; rate law Michaelis-Menten; recombinant; pH 7, 25 °C; Km(9,10-Phenanthroquinone) 8e-06 ± 1e-07 M, concentration(NADPH) 0.0002 M, kcat 3.117 ± 0.3667 s^-1, kcat/Km(9,10-Phenanthroquinone) 4.167e+05 M^-1 s^-1
  H+ + 9,10-Phenanthroquinone + NADPH => NADP+ + Phenanthrene-9,10-diol; rate law Michaelis-Menten; recombinant; pH 7, 25 °C; kcat 0.8333 ± 0.06667 s^-1, kcat/Km(9,10-Phenanthroquinone) 5000 M^-1 s^-1, concentration(NADPH) 0.0002 M, Km(9,10-Phenanthroquinone) 0.000152 ± 9e-06 M
Homo sapiens: alcohol dehydrogenase (NADP+) (EC 1.1.1.2), AKR7A3 (O95154). Source: cDNA cloning, expression and activity of a second human aflatoxin B1-metabolizing member of the aldo-keto reductase superfamily, AKR7A3 (PMID 10383892).
  H+ + 9,10-Phenanthroquinone + NADPH => Phenanthrene-9,10-diol + NADP+; tissue liver; rate law Michaelis-Menten; recombinant; pH 6.6, 25 °C; concentration(9,10-Phenanthroquinone) 2e-06 to 5e-05 M, concentration(NADPH) 0.0002 M, concentration(unknown compound) 0.008 to 0.01 mg/ml, Km(9,10-Phenanthroquinone) 4.3e-06 ± 5e-07 M, Vmax 0.0001067 ± 3.333e-06 mol s^-1 g^-1
Homo sapiens: aldehyde reductase (EC 1.1.1.21), AKR1B1 (P15121). Source: Human testis specific protein: a new member of aldo-keto reductase superfamily (PMID 12604216).
  NADPH + 9,10-Phenanthroquinone + H+ => NADP+ + Phenanthrene-9,10-diol; tissue testis; recombinant; pH 7, 25 °C; Km(9,10-Phenanthroquinone) 8.7e-06 M, concentration(NADPH) 6.6e-05 M, kcat 0.0825 s^-1
Homo sapiens: 3alpha-hydroxysteroid dehydrogenase (A-specific) (EC 1.1.1.213).
  9,10-Phenanthroquinone + H+ + NADPH => Phenanthrene-9,10-diol + NADP+; rate law Michaelis-Menten; recombinant; pH 7, 25 °C; Km(9,10-Phenanthroquinone) 2.06e-05 ± 5.8e-06 M, concentration(NADPH) 0.0002 M, kcat/Km(9,10-Phenanthroquinone) 1.893e+04 M^-1 s^-1, concentration(9,10-Phenanthroquinone) 5e-06 to 0.0002 M, Vmax 8.967e-06 ± 6e-07 mol s^-1 g^-1, kcat 0.39 ± 0.02667 s^-1
Homo sapiens: 1,5-anhydro-D-fructose reductase (EC 1.1.1.263), AKR1E2 (Q96JD6). Source: Human testis specific protein: a new member of aldo-keto reductase superfamily (PMID 12604216).
  NADPH + 9,10-Phenanthroquinone + H+ => NADP+ + Phenanthrene-9,10-diol; tissue testis; recombinant; pH 7, 25 °C; concentration(NADPH) 6.6e-05 M, kcat 0.007 s^-1, Km(9,10-Phenanthroquinone) 6.2e-06 M
  NADPH + H+ + 9,10-Phenanthroquinone => NADP+ + Phenanthrene-9,10-diol; tissue testis; recombinant; pH 7, 25 °C; Km(NADPH) 0.000166 M
Homo sapiens: Succinic semialdehyde reductase (EC 1.1.1.n11).
  NADPH + 9,10-Phenanthroquinone + H+ => NADP+ + Phenanthrene-9,10-diol; rate law Michaelis-Menten; recombinant; pH 6.7, 25 °C; kcat 5.417 ± 0.65 s^-1, kcat/Km(9,10-Phenanthroquinone) 0.06 ± 1.667e+05 M^-1 s^-1, concentration(NADPH) 0.0002 M, concentration(9,10-Phenanthroquinone) 9e-07 to 9e-05 M, Km(9,10-Phenanthroquinone) 9e-06 ± 3.5e-06 M
Homo sapiens: Succinic semialdehyde reductase (EC 1.1.1.n11), AKR7A2 (O43488). Source: Characterisation of a novel mouse liver aldo-keto reductase AKR7A5 (PMID 12123834).
  9,10-Phenanthroquinone + NADPH + H+ => NADP+ + Phenanthrene-9,10-diol; tissue liver
  values for wildtype, pH 6.6, 25.0 °C: kcat/Km(9,10-Phenanthroquinone) 2.467e+05 M^-1 s^-1
Homo sapiens: NADPH:quinone reductase (EC 1.6.5.5), CRYZ (Q08257). Source: Three-dimensional structure and enzymatic function of proapoptotic human p53-inducible quinone oxidoreductase PIG3 (PMID 19349281).
  9,10-Phenanthroquinone + H+ + NADPH => NADP+ + Phenanthrene-9,10-diol; recombinant; 25 °C; concentration(NADPH) 0.00015 M, kcat/Km(9,10-Phenanthroquinone) 1.71e+06 ± 1.333e+05 M^-1 s^-1, Km(9,10-Phenanthroquinone) 1.9e-06 ± 1e-07 M, kcat 3.25 ± 0.06667 s^-1
  9,10-Phenanthroquinone + NADPH + H+ => NADP+ + Phenanthrene-9,10-diol
Leishmania major: With NAD(+) or NADP(+) as acceptor (EC 1.1.1), P100/11E (P22045). Source: Prostaglandin production from arachidonic acid and evidence for a 9,11-endoperoxide prostaglandin H2 reductase in Leishmania (PMID 12633659).
  NADPH + 9,10-Phenanthroquinone + H+ => Phenanthrene-9,10-diol + NADP+; recombinant; pH 7, 37 °C; concentration(NADPH) 0.0001 M, Km(9,10-Phenanthroquinone) 1.25e-05 M, Vmax 7.967e-05 mol s^-1 g^-1
Mus musculus: carbonyl reductase (NADPH) (EC 1.1.1.184), Cbr1 (P48758). Source: Properties and tissue distribution of mouse monomeric carbonyl reductase (PMID 9743262).
  9,10-Phenanthroquinone + NADPH + H+ => Phenanthrene-9,10-diol + NADP+; tissue cerebellum; rate law Michaelis-Menten; recombinant; pH 7, 25 °C; Km(9,10-Phenanthroquinone) 4e-06 M, Vmax 0.0007333 mol s^-1 g^-1, concentration(NADPH) 7.5e-05 M
Mus musculus: 3(or 17)alpha-hydroxysteroid dehydrogenase (EC 1.1.1.209), Akr1c21 (Q91WR5). Source: Characterization of two isoforms of mouse 3(17)alpha-hydroxysteroid dehydrogenases of the aldo-keto reductase family (PMID 15577209).
  9,10-Phenanthroquinone + H+ + NADPH => NADP+ + Phenanthrene-9,10-diol; tissue kidney; rate law Michaelis-Menten; recombinant; pH 7, 25 °C; kcat 0.45 s^-1, Km(9,10-Phenanthroquinone) 2.7e-06 M, concentration(NADPH) 0.0001 M, kcat/Km(9,10-Phenanthroquinone) 1.667e+05 M^-1 s^-1
  NADPH + H+ + 9,10-Phenanthroquinone => NADP+ + Phenanthrene-9,10-diol; tissue kidney; rate law Michaelis-Menten; recombinant; pH 7, 25 °C; kcat/Km(9,10-Phenanthroquinone) 3e+05 M^-1 s^-1, Km(9,10-Phenanthroquinone) 2.6e-06 M, concentration(NADPH) 0.0001 M, kcat 0.7833 s^-1
Mus musculus: Succinic semialdehyde reductase (EC 1.1.1.n11), Akr7a2 (Q8CG76). Source: Characterisation of a novel mouse liver aldo-keto reductase AKR7A5 (PMID 12123834).
  9,10-Phenanthroquinone + H+ + NADPH => NADP+ + Phenanthrene-9,10-diol; tissue liver; rate law Michaelis-Menten; recombinant; pH 6.6, 25 °C; concentration(NADPH) 0.0002 M, concentration(unknown compound) 0.01 mg/ml, kcat/Km(9,10-Phenanthroquinone) 1.282e+05 M^-1 s^-1, Km(9,10-Phenanthroquinone) 8e-06 ± 4e-06 M, concentration(9,10-Phenanthroquinone) 4e-06 to 4.8e-05 M, kcat 1.033 ± 0.1 s^-1
Oryctolagus cuniculus: trans-1,2-dihydrobenzene-1,2-diol dehydrogenase (EC 1.3.1.20). Source: Dihydrodiol dehydrogenase activities of rabbit liver are associated with hydroxysteroid dehydrogenases and aldo-keto reductases (PMID 1576998).
  H+ + 9,10-Phenanthroquinone + NADPH => NADP+ + Phenanthrene-9,10-diol; tissue liver; pH 7.4, 37 °C; Vmax 8.717e-05 mol s^-1 g^-1, Km(9,10-Phenanthroquinone) 3e-05 M, concentration(NADPH) 0.0001 M
  NADPH + H+ + 9,10-Phenanthroquinone => NADP+ + Phenanthrene-9,10-diol; tissue liver; pH 7.4, 37 °C; Km(Phenanthrene-9,10-diol) 5e-05 M, Vmax 0.0003053 mol s^-1 g^-1, concentration(NADPH) 0.0001 M
  NADPH + 9,10-Phenanthroquinone + H+ => NADP+ + Phenanthrene-9,10-diol; tissue liver; pH 7.4, 37 °C; Vmax 7.567e-05 mol s^-1 g^-1, concentration(NADPH) 0.0001 M, Km(9,10-Phenanthroquinone) 0.00143 M
  H+ + NADPH + 9,10-Phenanthroquinone => NADP+ + Phenanthrene-9,10-diol; tissue liver; pH 7.4, 37 °C; Km(9,10-Phenanthroquinone) 6e-05 M, concentration(NADPH) 0.0001 M, Vmax 0.0001502 mol s^-1 g^-1
Rattus norvegicus: Oxidoreductases (EC 1).
  H+ + NADPH + 9,10-Phenanthroquinone => Phenanthrene-9,10-diol + NADP+; rate law Michaelis-Menten; recombinant; pH 6.7, 25 °C; Km(9,10-Phenanthroquinone) 9.6e-06 ± 2.7e-06 M, kcat 12.18 ± 1.1 s^-1, concentration(9,10-Phenanthroquinone) 9e-07 to 9.6e-05 M, kcat/Km(9,10-Phenanthroquinone) 0.1267 ± 1.667e+05 M^-1 s^-1, concentration(NADPH) 0.0002 M
Rattus norvegicus: sepiapterin reductase (EC 1.1.1.153), Spr (P18297). Source: Carbonyl reductase activity of sepiapterin reductase from rat erythrocytes (PMID 3904835).
  H+ + 9,10-Phenanthroquinone + NADPH => NADP+ + Phenanthrene-9,10-diol; tissue erythrocyte; rate law Michaelis-Menten; pH 6.4, 25 °C; Vmax/Km(9,10-Phenanthroquinone) 813.3 l g^-1 s^-1, Vmax 0.0006667 ± 3e-05 mol s^-1 g^-1, Km(9,10-Phenanthroquinone) 8.2e-07 ± 1.3e-07 M, concentration(NADPH) 0.0001 M
Rattus norvegicus: alcohol dehydrogenase (NADP+) (EC 1.1.1.2), Akr7a3 (P38918). Source: cDNA cloning, expression and activity of a second human aflatoxin B1-metabolizing member of the aldo-keto reductase superfamily, AKR7A3 (PMID 10383892).
  NADPH + 9,10-Phenanthroquinone + H+ => Phenanthrene-9,10-diol + NADP+; tissue liver; rate law Michaelis-Menten; recombinant; pH 6.6, 25 °C; Vmax 7.6e-05 ± 1.667e-06 mol s^-1 g^-1, concentration(NADPH) 0.0002 M, concentration(9,10-Phenanthroquinone) 2e-06 to 5e-05 M, concentration(unknown compound) 0.008 to 0.01 mg/ml, Km(9,10-Phenanthroquinone) 4e-06 ± 4e-07 M
Rattus norvegicus: 3alpha-hydroxysteroid dehydrogenase (A-specific) (EC 1.1.1.213), Akr1c9 (P23457). Source: Identification of 7 alpha,12 alpha-dihydroxy-5 beta-cholestan-3-one 3 alpha-hydroxysteroid dehydrogenase (PMID 3459552).
  9,10-Phenanthroquinone + H+ + NADPH => Phenanthrene-9,10-diol + NADP+; tissue liver; rate law Michaelis-Menten; recombinant; pH 7.4, 30 °C; Km(9,10-Phenanthroquinone) 1.4e-06 M, kcat/Km(9,10-Phenanthroquinone) 1.031e+06 M^-1 s^-1, concentration(9,10-Phenanthroquinone) 0 to 0.0001 M, concentration(NADPH) 0.0001 M, kcat 1.443 s^-1
Rattus norvegicus: 3alpha-hydroxysteroid dehydrogenase (A-specific) (EC 1.1.1.213), Akr1c9 (P23457). Source: Overexpression and mutagenesis of the cDNA for rat liver 3 alpha-hydroxysteroid/dihydrodiol dehydrogenase. Role of cysteines and tyrosines in catalysis (PMID 8175784).
  9,10-Phenanthroquinone + H+ + NADPH => Phenanthrene-9,10-diol + NADP+; tissue liver; rate law Ordered Bi Bi; recombinant; pH 6, 25 °C; kcat/Km(9,10-Phenanthroquinone) 1.7e+06 M^-1 s^-1, concentration(9,10-Phenanthroquinone) 9.8e-07 to 2.38e-05 M, Km(9,10-Phenanthroquinone) 1.3e-06 ± 2e-07 M, kcat 2.217 ± 0.1 s^-1, concentration(NADPH) 0.00018 M
  9,10-Phenanthroquinone + NADPH + H+ => Phenanthrene-9,10-diol + NADP+; tissue liver; rate law Ordered Bi Bi; pH 6, 25 °C; kcat/Km(9,10-Phenanthroquinone) 1.9e+06 M^-1 s^-1, concentration(9,10-Phenanthroquinone) 9.8e-07 to 2.38e-05 M, kcat 3.617 ± 0.15 s^-1, Km(9,10-Phenanthroquinone) 1.9e-06 ± 3e-07 M, concentration(NADPH) 0.00018 M
Rattus norvegicus: 3alpha-hydroxysteroid dehydrogenase (B-specific) (EC 1.1.1.50). Source: Purification and properties of a 3 alpha-hydroxysteroid dehydrogenase of rat liver cytosol and its inhibition by anti-inflammatory drugs (PMID 6435601).
  H+ + 9,10-Phenanthroquinone + NADPH => Phenanthrene-9,10-diol + NADP+; tissue liver; pH 6, 25 °C; concentration(9,10-Phenanthroquinone) 2e-06 to 2e-05 M, concentration(NADPH) 0.00018 M, Km(9,10-Phenanthroquinone) 1.42e-06 ± 2.3e-07 M, Vmax/Km(9,10-Phenanthroquinone) 67.33 l g^-1 s^-1, Vmax 9.567e-05 ± 3e-06 mol s^-1 g^-1
  H+ + 9,10-Phenanthroquinone + NADPH => Phenanthrene-9,10-diol + NADP+; tissue liver; concentration(NADPH) 0.00018 M, concentration(9,10-Phenanthroquinone) 4e-05 M, specific enz. activity 6.667e-05 mol s^-1 g^-1
  H+ + 9,10-Phenanthroquinone + NADPH => NADP+ + Phenanthrene-9,10-diol; tissue liver; inhibited by Indomethacin; rate law Competitive inhibition; pH 6, 25 °C; concentration(NADPH) 0.00018 M, Ki(Indomethacin) 2e-07 M, concentration(9,10-Phenanthroquinone) 0 to 2e-05 M
  9,10-Phenanthroquinone + H+ + NADPH => NADP+ + Phenanthrene-9,10-diol; tissue liver; inhibited by Meclofenamate; rate law Competitive inhibition; pH 6, 25 °C; concentration(NADPH) 0.00018 M, concentration(9,10-Phenanthroquinone) 0 to 2e-05 M, Ki(Meclofenamate) 2e-07 M
  NADPH + H+ + 9,10-Phenanthroquinone => Phenanthrene-9,10-diol + NADP+; tissue liver; inhibited by Ibuprofen; rate law Competitive inhibition; pH 6, 25 °C; Ki(Ibuprofen) 7.5e-05 M, concentration(NADPH) 0.00018 M, concentration(9,10-Phenanthroquinone) 0 to 2e-05 M
  H+ + NADPH + 9,10-Phenanthroquinone => NADP+ + Phenanthrene-9,10-diol; tissue liver; inhibited by Oxyphenbutazone; rate law Competitive inhibition; pH 6, 25 °C; concentration(NADPH) 0.00018 M, Ki(Oxyphenbutazone) 7e-05 M, concentration(9,10-Phenanthroquinone) 0 to 2e-05 M
  9,10-Phenanthroquinone + H+ + NADPH => NADP+ + Phenanthrene-9,10-diol; tissue liver; inhibited by Salicylate; rate law Noncompetitive inhibition; pH 6, 25 °C; concentration(9,10-Phenanthroquinone) 0 to 2e-05 M, Ki(Salicylate) 0.00042 M, concentration(NADPH) 0.00018 M
  NADPH + H+ + 9,10-Phenanthroquinone => NADP+ + Phenanthrene-9,10-diol; tissue liver; inhibited by Arachidonate; concentration(NADPH) 0.00018 M, IC50(Arachidonic acid) 9e-06 M, concentration(9,10-Phenanthroquinone) 4e-05 M
  NADPH + H+ + 9,10-Phenanthroquinone => NADP+ + Phenanthrene-9,10-diol; tissue liver; inhibited by (13E)-(15S)-15-Hydroxy-9-oxoprosta-10,13-dienoate; IC50(Prostaglandin A1) 6.5e-06 M, concentration(NADPH) 0.00018 M, concentration(9,10-Phenanthroquinone) 4e-05 M
  NADPH + H+ + 9,10-Phenanthroquinone => Phenanthrene-9,10-diol + NADP+; tissue liver; inhibited by Prostaglandin B1; IC50(Prostaglandin B1) 2.5e-06 M, concentration(9,10-Phenanthroquinone) 4e-05 M, concentration(NADPH) 0.00018 M
  H+ + 9,10-Phenanthroquinone + NADPH => NADP+ + Phenanthrene-9,10-diol; tissue liver; inhibited by (13E)-(15S)-11alpha,15-Dihydroxy-9-oxoprost-13-enoate; concentration(9,10-Phenanthroquinone) 4e-05 M, IC50(Prostaglandin E1) 8.2e-06 M, concentration(NADPH) 0.00018 M
  H+ + 9,10-Phenanthroquinone + NADPH => Phenanthrene-9,10-diol + NADP+; tissue liver; inhibited by Prostaglandin F1alpha; concentration(9,10-Phenanthroquinone) 4e-05 M, IC50(Prostaglandin F1alpha) 1.3e-05 M, concentration(NADPH) 0.00018 M
  NADPH + H+ + 9,10-Phenanthroquinone => Phenanthrene-9,10-diol + NADP+; tissue liver; inhibited by Prostaglandin A2; concentration(NADPH) 0.00018 M, concentration(9,10-Phenanthroquinone) 4e-05 M, IC50(Prostaglandin A2) 1e-06 M
  H+ + NADPH + 9,10-Phenanthroquinone => Phenanthrene-9,10-diol + NADP+; tissue liver; inhibited by Prostaglandin B2; IC50(Prostaglandin B2) 6.6e-06 M, concentration(9,10-Phenanthroquinone) 4e-05 M, concentration(NADPH) 0.00018 M
  NADPH + 9,10-Phenanthroquinone + H+ => NADP+ + Phenanthrene-9,10-diol; tissue liver; inhibited by Prostaglandin E2; concentration(9,10-Phenanthroquinone) 4e-05 M, concentration(NADPH) 0.00018 M, IC50(Prostaglandin E2) 8e-06 M
  9,10-Phenanthroquinone + H+ + NADPH => NADP+ + Phenanthrene-9,10-diol; tissue liver; inhibited by Prostaglandin F2alpha; IC50(Prostaglandin F2alpha) 2.3e-05 M, concentration(NADPH) 0.00018 M, concentration(9,10-Phenanthroquinone) 4e-05 M
  9,10-Phenanthroquinone + H+ + NADPH => NADP+ + Phenanthrene-9,10-diol; tissue liver; inhibited by Thromboxane B2; concentration(NADPH) 0.00018 M, concentration(9,10-Phenanthroquinone) 4e-05 M, IC50(Thromboxane B2) 1.5e-05 M
  9,10-Phenanthroquinone + H+ + NADPH => NADP+ + Phenanthrene-9,10-diol; tissue liver; inhibited by Prostaglandin I2; IC50(Prostacyclin) 0.0003 M, concentration(9,10-Phenanthroquinone) 4e-05 M, concentration(NADPH) 0.00018 M
Rattus norvegicus: estradiol 17beta-dehydrogenase (EC 1.1.1.62), Akr1c1 (Q3MHS3). Source: Molecular cloning of a novel type of rat cytoplasmic 17beta-hydroxysteroid dehydrogenase distinct from the type 5 isozyme (PMID 16788056).
  NADPH + H+ + 9,10-Phenanthroquinone => NADP+ + Phenanthrene-9,10-diol; tissue liver; rate law Michaelis-Menten; recombinant; pH 7.4, 25 °C; kcat 0.3 s^-1, Km(9,10-Phenanthroquinone) 5e-07 M, kcat/Km(9,10-Phenanthroquinone) 6e+05 M^-1 s^-1, concentration(NADPH) 0.0001 M
Rattus norvegicus: Succinic semialdehyde reductase (EC 1.1.1.n11), Akr7a3 (P38918). Source: Characterisation of a novel mouse liver aldo-keto reductase AKR7A5 (PMID 12123834).
  9,10-Phenanthroquinone + NADPH + H+ => Phenanthrene-9,10-diol + NADP+; tissue liver; concentration(NADPH) 0.0002 M, kcat/Km(9,10-Phenanthroquinone) 6.883e+04 M^-1 s^-1, concentration(Enzyme) 0.01 mg/ml
Rattus norvegicus: trans-1,2-dihydrobenzene-1,2-diol dehydrogenase (EC 1.3.1.20). Source: Identity of dihydrodiol dehydrogenase and 3 alpha-hydroxysteroid dehydrogenase in rat but not in rabbit liver cytosol (PMID 6202552).
  H+ + 9,10-Phenanthroquinone + NADPH => Phenanthrene-9,10-diol + NADP+; tissue liver; rate law Michaelis-Menten; pH 7, 37 °C; concentration(NADPH) 0.0002 M, kcat 3.3 s^-1, Km(9,10-Phenanthroquinone) 2e-06 M
Trypanosoma brucei: prostaglandin-F synthase (EC 1.1.1.188).
  NADPH + H+ + 9,10-Phenanthroquinone => Phenanthrene-9,10-diol + NADP+; recombinant; pH 7, 37 °C; Vmax 0.0008 mol s^-1 g^-1, Km(9,10-Phenanthroquinone) 4.2e-07 M, concentration(NADPH) 0.0001 M